Caption: Negative feedback loops in the PI3K/AKT pathway.
Paper: PI3K and AKT: Unfaithful Partners in Cancer. Seraina Faes, et al. Int J Mol Sci. 2015 Sep;16(9):21138-21152. PMC4613246, F3
Pathway figure: Negative feedback loops in the PI3K/AKT pathway
